MNXR129810: reaction in the MetaNetX namespace

Reaction: compound 0040741 (MNXM164078) = H(+) (MNXM1) + epichlorohydrin (MNXM52301) + chloride (MNXM735978)
Mass and charge balanced.
Compounds:
- compound 0040741 (MNXM164078; envipathM:650babc9-9d68-4b73-9332-11972ca26f7b/compound/38d58ff7-18db-4f89-b056-6fd402d625d5), C3H6Cl2O, charge 0, SMILES OCC(Cl)CCl
- H(+) (MNXM1; mnx:PROTON), H, charge 1, SMILES [H+]
- epichlorohydrin (MNXM52301; chebi:37144), C3H5ClO, charge 0, SMILES ClCC1CO1
- chloride (MNXM735978; chebi:17996), Cl, charge -1, SMILES [Cl-]
EC numbers: 3.8.1

The same reaction in each source database:
- SABIO-RK 10536: 2,3-Dichloropropan-1-ol = HCl + Epichlorohydrin
